10 reactions in ModelSEED biochemistry, ordered through shared intermediates.

1. NAD + FMNH2 <=> NADH + FMN + H+
  FMNH2:NAD+ oxidoreductase, rxn03974; EC 1.5.1.-, 1.5.1.29, 1.5.1.39, 1.5.1.41, 1.5.1.42
2. NADP + FMNH2 <=> NADPH + FMN + H+
  FMNH2:NADP+ oxidoreductase, rxn03975; EC 1.5.1.-, 1.5.1.29, 1.5.1.38, 1.5.1.39
3. O2 + FMNH2 + Aldehydes <=> H2O + FMN + hn + Carboxylates
  Vibrio fischeri luciferase, rxn19132; EC 1.14.14.3
4. ATP + Carboxylates + General-Protein-Substrates <=> PPi + AMP + Acyl-protein-thioesters
  long-chain-fatty-acid:protein ligase (AMP-forming), rxn18998; EC 6.2.1.19
5. FMNH2 + NAD-P-OR-NOP <=> FMN + H+ + NADH-P-OR-NOP
  FMNH2:NAD(P)+ oxidoreductase, rxn19711; EC 1.5.1.39
6. NADP + L-Cysteine-Desulfurases + Long-Chain-Aldehydes <=> NADPH + H+ + LuxE-long-chain-fatty-acyl-L-cysteine
  unnamed reaction, rxn43628
7. H2O + Long-Chain-Acyl-ACPs <=> H+ + ACP + Long-Chain-Fatty-Acids
  unnamed reaction, rxn45865
8. ATP + L-Cysteine-Desulfurases + Long-Chain-Fatty-Acids <=> PPi + AMP + LuxE-long-chain-fatty-acyl-L-cysteine
  unnamed reaction, rxn43444; EC 6.2.1.19
9. O2 + FMNH2 + Long-Chain-Aldehydes <=> H2O + FMN + H+ + hn + Long-Chain-Fatty-Acids
  unnamed reaction, rxn46291; EC 1.14.14.3
10. H2O + Long-Chain-Acyl-CoAs <=> CoA + H+ + Long-Chain-Fatty-Acids
  unnamed reaction, rxn48463

The MetaCyc pathway above is bacterial bioluminescence.
Classes: Bioluminescence